A biochemical reaction

[Equation]
3-Cyano-L-alanine + 2 H2O <=> L-Aspartate + Ammonia

[Compounds]
H2O (C00001, H2O)
Ammonia (C00014, NH3)
L-Aspartate (C00049, C4H7NO4)
3-Cyano-L-alanine (C02512, C4H6N2O2)

[Substrate-product pairs]
L-Aspartate / 3-Cyano-L-alanine (RC00315)

[Pathways]
Cyanoamino acid metabolism (map00460)
Metabolic pathways (map01100)
Biosynthesis of secondary metabolites (map01110)

This reaction is 3-cyano-L-alanine aminohydrolase.
KEGG reaction R00486

[Enzymes]
cyanoalanine nitrilase (EC 3.5.5.4)

[Orthologs]
beta-cyano-L-alanine hydratase/nitrilase (NIT4, K13035): Arabidopsis NIT4

[Cross-references]
RHEA: 11191
